# Myristyl alcohol (NF)
KEGG drug D05097

Properties:
* Formula: C14H30O
* Exact mass: 214.2297
* Mol weight: 214.39

Efficacy:
* Pharmaceutic aid (stiffening)

Cross-references:
* CAS: 112-72-1
* PubChem: 47206822
* LigandBox: D05097
* NIKKAJI: J10.104D
